iRC1080: Intracellular demand
Organism: Chlamydomonas reinhardtii
26 reactions.

Boundary reactions, chloroplast, leaves the system: Apotransferrin; Isocitrate; Sodium; Nitric oxide; Photon (417 to 472 nm, indigo/blue); Photon (608 to 666 nm, orange/red).

Boundary reactions, cytosol, leaves the system: Asn(-b1)GlcNAc(4-b1)GlcNAc(4-b1)Man[(6-a1)Man](3-a1)Man; Calcitriol; Ferricytochrome b5; Homocarnosine; L-Leucyl-tRNA(Leu); Sodium; Photon (281 to 306 nm, UVB).

Boundary reactions, mitochondria, leaves the system: (R)-3-Hydroxybutanoate; L-Glutamate 5-semialdehyde; Sodium; Ureidoglycine; (-)-Ureidoglycolate.

Boundary reactions, peroxisome/glyoxysome, leaves the system: (R)-3-Hydroxybutanoate; Sodium.

Boundary reactions, thylakoid, leaves the system: O2 (Dummy metabolite to resolve Type IV path); Photon (406 to 454 nm, indigo/blue); Photon (378 to 482 nm, violet/blue); Photon (659 to 684 nm, red); Photon (662 to 691 nm, red).

Boundary reactions, eyespot, leaves the system: Photon (451 to 526 nm, blue/green).